FUBP1: innate immunity interactions
Curated in InnateDB. Organism: Homo sapiens.

FUBP1 interacts with CDK2 (physical association). coimmunoprecipitation, embryonic stem cell line, PMID 21319273; affinity chromatography technology, PMID 21319273